Opn4 (opsin 4)
Rattus norvegicus, PhosphoSitePlus regulatory sites

Protein type: GPCR, family 1; Membrane protein, integral; Membrane protein, multi-pass; Receptor, GPCR
UniProt: Q8R456

Modified sites with a known effect (2):
- S381 phosphorylation: QRSHPSLsYRSTHRS | function: activity, induced | note: increases Ca2+ response | PMID 25378407
- S398 phosphorylation: SSQSSDLsWISGQKR | function: activity, induced | note: increases Ca2+ response | PMID 25378407
